MNXR167539: reaction in the MetaNetX namespace

Reaction: N-(acetyl)-sphing-4-enine (MNXM1107513) + 1-hexadecanoyl-2-(5Z,8Z,11Z,14Z-eicosatetraenoyl)-sn-glycero-3-phosphoethanolamine (MNXM71428) = 1-hexadecanoyl-N-(acetyl)-sphing-4-enine (MNXM145586) + 2-(5Z,8Z,11Z,14Z)-eicosatetraenoyl-sn-glycero-3-phosphoethanolamine (MNXM60792)
Mass and charge balanced.
Compounds:
- N-(acetyl)-sphing-4-enine (MNXM1107513; chebi:46979), C20H39NO3, charge 0, SMILES CCCCCCCCCCCCC/C=C/[C@@H](O)[C@H](CO)NC(C)=O
- 1-hexadecanoyl-2-(5Z,8Z,11Z,14Z-eicosatetraenoyl)-sn-glycero-3-phosphoethanolamine (MNXM71428; chebi:73009), C41H74NO8P, charge 0, SMILES CCCCC/C=C\C/C=C\C/C=C\C/C=C\CCCC(=O)O[C@H](COC(=O)CCCCCCCCCCCCCCC)COP(=O)([O-])OCC[NH3+]
- 1-hexadecanoyl-N-(acetyl)-sphing-4-enine (MNXM145586; chebi:76077), C36H69NO4, charge 0, SMILES CCCCCCCCCCCCC/C=C/[C@@H](O)[C@H](COC(=O)CCCCCCCCCCCCCCC)NC(C)=O
- 2-(5Z,8Z,11Z,14Z)-eicosatetraenoyl-sn-glycero-3-phosphoethanolamine (MNXM60792; chebi:76091), C25H44NO7P, charge 0, SMILES CCCCC/C=C\C/C=C\C/C=C\C/C=C\CCCC(=O)O[C@H](CO)COP(=O)([O-])OCC[NH3+]

The same reaction in each source database:
- Rhea 38843: 1-hexadecanoyl-2-(5Z,8Z,11Z,14Z-eicosatetraenoyl)-sn-glycero-3-phosphoethanolamine + N-(acetyl)-sphing-4-enine = 2-(5Z,8Z,11Z,14Z)-eicosatetraenoyl-sn-glycero-3-phosphoethanolamine + 1-hexadecanoyl-N-(acetyl)-sphing-4-enine
